Text mining of the figure suggests these Caenorhabditis elegans genes: ced-3, daf-12, lin-4, lin-66, lin-46, mir-1, hbl-1, lin-14, mir-246, lin-28, msi-1, let-7, lin-41, lin-29, pup-2, disl-2

Caption: Modified from the discussion provided by a recent review (), this model is still simplified given the complex and dynamic processes (; ; ; ; ; ). Black arrows and blocks indicate aspects of the pathway that were previously known. Red blocks and font indicate the major findings of this study. Blue font indicates factors known to function in this pathway that were also identified in our enhancer screen () as genetic interactors of GW182 (ain-1 and/or ain-2). The blue asterisk associated with let-7 is to indicate that we also identified the let-7 family miRNAs in our miRNA-ced-3 enhancer screen () and that ced-3(lf) was able to enhance their specific temporal cell fate patterning phenotypes as seen with adult-specific alae defects (). The blue asterisks and dashed red lines for miR-1 and miR-246 indicate additional miRNAs we identified in our miRNA-ced-3 enhancer screen (). Both miR-1 and miR-246 are predicted to target lin-14 mRNA (See ‘Materials and methods’) but have not been experimentally demonstrated to do so here. They failed to show enhanced specific developmental timing defects and were not pursued further. Dashed arrows and blocks are intended to indicate a combination of complex direct and indirect effects ultimately affecting developmental fate and timing. ** Previous works have indicated DAF-12 functions on several components of the pathway (; ), providing the basis for us to have observed the enhanced developmental defects associated with ain-1(lf) and daf-12(RNAi) (). The exact mechanism of LIN-66 function is still unclear (dashed block) though it is able to negatively regulate LIN-28 function (). MSI-1 (Musashi-1) was identified as an RNA-binding protein that may be important for LIN-28-mediated regulation of pre-miRNA processing as well as translational regulation (; ). Interestingly, we also identified the C. elegans musashi-1 ortholog, msi-1, as an enhancer in our screen (). Following binding by LIN-28, pre-let-7 is poly-uridylated by a TUTase (poly-U-polymerase) to mark it for destruction. PUP-2 is indicated here as a C. elegans ortholog for TUTase and it was also identified in our screen (). Recently, the RNAse, Dis3l2 (Dis-3-like RNAse gene 2), was identified as the 3′-5′ exonuclease that degrades poly-uridylated-pre-let-7 miRNA and is the RNAse mutated in Perlman syndrome (; ; ). We suggest that the C. elegans gene F48E8.6 is the C. elegans ortholog of Dis3l2 and have therefore named it DISL-2 (Dis-3-like RNAse gene 2) (See ). The intricate network of regulatory factors shown here emphasizes the importance of this pathway and how CED-3 caspase cooperates with the miRISC and numerous other factors to control temporal cell fate patterning.DOI: http://dx.doi.org/10.7554/eLife.04265.036
Paper: CED-3 caspase acts with miRNAs to regulate non-apoptotic gene expression dynamics for robust development in C. elegans. Benjamin P Weaver, et al. eLife. 2014;3:e04265. PMC4279084, SF10_1
Pathway figure: A more detailed genetic model for roles of CED-3 caspase in regulating the heterochronic pathway and for showing other genes from our genomic screen in this pathway
